Pathway figure: In the Bloch pathway, desmosterol is the last precursor of cholesterol, catalyzed by DHCR24
Paper: Serum Desmosterol Level Reflects Hepatic Inflammation Grade in Patients with Biopsy-Confirmed Metabolic Dysfunction-Associated Steatotic Liver Disease. Takashi Omatsu, et al. J Atheroscler Thromb. 2026 Jan 1;33(1). PMC12782882, F1

Caption: In the Bloch pathway, desmosterol is the last precursor of cholesterol, catalyzed by DHCR24. In the Kandutch-Russel pathway, lathosterol is the second to the last precursor of cholesterol. Abbreviations: acetyl-CoA, acetyl coenzyme A; DHCR24, 24-dehydrocholesterol reductase
